SynGO synapse annotation of P2rx4
Organism: Rattus norvegicus
Type: Gene Ontology causal activity model
Rationale: Figure 4, 7: immunogold EM showed localization of P2X4 (gene P2RX4) to the side of the postsynaptic density of asymmetric synapses, at the plasma membrane, in sections from parallel fibers on Purkinje cells and CA1 stratum radiatum of the hippocampus.. Experimental description: rats were used for all assays. M&M: "Western blot of brain homogenates. Brain homogenates were obtained from postnatal day 5 (P5) Sprague Dawley rats. ... Light microscopic immunocytochemistry. Six P21 Sprague Dawley rats were anesthetized" antibody: "Antibodies to the C terminus of P2X2 and P2X4 were generated using a synthetic peptide corresponding to the following sequences: P2X2, DSTSTDPKGLAQL; P2X4, DYEQGLSGEMNQ."

Annotated activities:
1. activity of P2rx4 [electron microscopy, immunodetection assay: PMID 11160443]
   occurs in: postsynaptic density membrane (part of parallel fiber to Purkinje cell synapse) [PMID 11160443]
2. activity of P2rx4 [electron microscopy, immunodetection assay: PMID 11160443]
   occurs in: postsynaptic density membrane (part of glutamatergic synapse (part of hippocampal formation)) [PMID 11160443]

Gene products: P2rx4